# VASP
Organism: Homo sapiens
Modification: phosphorylation
Protein name: Vasodilator-stimulated phosphoprotein

Substrates and sites (the sources may list a subunit or partner of the modifying enzyme):
1. ATIC: Tyr104 [SIGNOR; PMID 18845790]